Reaction: alpha-Kdo-(2->4)-alpha-Kdo-(2->6)-lipid IVA (E. coli) (MNXM1104740) [side 1] + H(+) (MNXM1) [side 2] + ADP (MNXM40333) [side 2] + phosphate (MNXM9) [side 2] = alpha-Kdo-(2->4)-alpha-Kdo-(2->6)-lipid IVA (E. coli) (MNXM1104740) [side 2] + ATP (MNXM3) [side 2] + H2O (WATER) [side 2]
Mass and charge balanced. Transport between compartments.
Compounds:
- alpha-Kdo-(2->4)-alpha-Kdo-(2->6)-lipid IVA (E. coli) (MNXM1104740; chebi:60365), C84H148N2O37P2, charge -6, SMILES CCCCCCCCCCC[C@@H](O)CC(=O)N[C@H]1[C@H](OC[C@H]2O[C@H](OP(=O)([O-])[O-])[C@H](NC(=O)C[C@H](O)CCCCCCCCCCC)[C@@H](OC(=O)C[C@H](O)CCCCCCCCCCC)[C@@H]2O)O[C@H](CO[C@]2(C(=O)[O-])C[C@@H](O[C@]3(C(=O)[O-])C[C@@H](O)[C@@H](O)[C@@H]([C@H](O)CO)O3)[C@@H](O)[C@@H]([C@H](O)CO)O2)[C@@H](OP(=O)([O-])[O-])[C@@H]1OC(=O)C[C@H](O)CCCCCCCCCCC
- H(+) (MNXM1; mnx:PROTON), H, charge 1, SMILES [H+]
- ADP (MNXM40333; chebi:456216), C10H12N5O10P2, charge -3, SMILES NC1=NC=NC2=C1N=CN2[C@@H]1O[C@H](COP(=O)([O-])OP(=O)([O-])[O-])[C@@H](O)[C@H]1O
- phosphate (MNXM9; chebi:43474), HO4P, charge -2, SMILES [H]OP(=O)([O-])[O-]
- ATP (MNXM3; chebi:30616), C10H12N5O13P3, charge -4, SMILES NC1=NC=NC2=C1N=CN2[C@@H]1O[C@H](COP(=O)([O-])OP(=O)([O-])OP(=O)([O-])[O-])[C@@H](O)[C@H]1O
- H2O (WATER; mnx:WATER), H2O, charge 0, SMILES [H]O[H]

The same reaction in each source database:
- BiGG: ADP C10H12N5O10P2 [cytosol] + H+ [cytosol] + Phosphate [cytosol] + KDO(2)-lipid IV(A) [periplasm] = ATP C10H12N5O13P3 [cytosol] + H2O H2O [cytosol] + KDO(2)-lipid IV(A) [cytosol]
- ModelSEED: H2O [inside] + ATP [inside] + kdo2-lipid iva [inside] = ADP [inside] + Phosphate [inside] + H+ [inside] + kdo2-lipid iva [outside]

Names: KDO(2)-lipid IV A transport via ABC system (periplasm); K2L4Aabcpp; KDO(2)-lipid IV A transport via ABC system

Source identifiers: BiGG K2L4Aabcpp, ModelSEED rxn08760
MetaNetX MNXR188291
